# GPI10, Gpi10p (Saccharomyces cerevisiae S288c)

Lipid-related gene in the LIPID MAPS Proteome Database (LMP007175). Gene ID 852735. UniProt P30777.

Synonyms: -
EC Number: 2.4.1.-
Function: Mannosyltransferase involved in glycosylphosphatidylinositol-anchor biosynthesis. Transfers the third mannose to Man2-GlcN-acyl-PI during GPI precursor assembly. {ECO:0000269 PubMed:11159918, ECO:0000269 PubMed:9576863, ECO:0000269 PubMed:9639537}.
Pathway: Glycolipid biosynthesis; glycosylphosphatidylinositol- anchor biosynthesis.
Similarity: Belongs to the glycosyltransferase 22 family. PIGB subfamily
Similarity: Belongs to the glycosyltransferase 22 family. PIGB subfamily. {ECO:0000305}.
Subcellular Location: Endoplasmic reticulum membrane {ECO:0000250}; Multi-pass membrane protein .
Subcellular Location: Endoplasmic reticulum membrane {ECO:0000250}; Multi-pass membrane protein {ECO:0000250}.
KEGG pathways: Glycosylphosphatidylinositol(GPI)-anchor biosynthesis; GPI-anchor biosynthesis, core oligosaccharide; Metabolic pathways
Reactome pathways: Metabolism of proteins; Post-translational modification: synthesis of GPI-anchored proteins; Post-translational protein modification; Synthesis of glycosylphosphatidylinositol (GPI)
GO function: dolichyl-phosphate-mannose-glycolipid alpha-mannosyltransferase activity (IMP)
GO process: GPI anchor biosynthetic process (IMP); mannosylation (IMP)
GO component: endoplasmic reticulum (IEA); integral component of membrane (ISS)
Domains: GPI mannosyltransferase